MNXR124075: TrpRS

Reaction: diphosphate + an L-tryptophanyl-[tRNATrp] + AMP = ATP + L-tryptophan + a tRNATrp
Not balanced or not checked.
Compounds:
- diphosphate (MNXM11; chebi:33019), HO7P2, charge -3, SMILES [H]OP(=O)([O-])OP(=O)([O-])[O-]
- an L-tryptophanyl-[tRNATrp] (MNXM167418; metacycM:Charged-TRP-tRNAs), C39H45N13O22P3*, charge -2, SMILES [*]OP(=O)([O-])OC[C@H]1O[C@@H](N2C=CC(N)=NC2=O)[C@H](O)[C@@H]1OP(=O)([O-])OC[C@H]1O[C@@H](N2C=CC(N)=NC2=O)[C@H](O)[C@@H]1OP(=O)([O-])OC[C@H]1O[C@@H](N2C=NC3=C(N)N=CN=C32)[C@H](OC(=O)[C@@H]([NH3+])CC2=CNC3=C2C=CC=C3)[C@@H]1O
- AMP (MNXM728294; chebi:456215), C10H12N5O7P, charge -2, SMILES NC1=NC=NC2=C1N=CN2[C@@H]1O[C@H](COP(=O)([O-])[O-])[C@@H](O)[C@H]1O
- ATP (MNXM3; chebi:30616), C10H12N5O13P3, charge -4, SMILES NC1=NC=NC2=C1N=CN2[C@@H]1O[C@H](COP(=O)([O-])OP(=O)([O-])OP(=O)([O-])[O-])[C@@H](O)[C@H]1O
- L-tryptophan (MNXM741553; chebi:57912), C11H12N2O2, charge 0, SMILES [NH3+][C@@H](CC1=CNC2=C1C=CC=C2)C(=O)[O-]
- a tRNATrp (MNXM90755; metacycM:TRP-tRNAs), C28H34N11O21P3*, charge -3, SMILES [*]OP(=O)([O-])OC[C@H]1O[C@@H](N2C=CC(N)=NC2=O)[C@H](O)[C@@H]1OP(=O)([O-])OC[C@H]1O[C@@H](N2C=CC(N)=NC2=O)[C@H](O)[C@@H]1OP(=O)([O-])OC[C@H]1O[C@@H](N2C=NC3=C(N)N=CN=C32)[C@H](O)[C@@H]1O
EC numbers: 6.1.1.2 (tryptophan--tRNA ligase)

The same reaction in each source database:
- MetaCyc TRYPTOPHAN--TRNA-LIGASE-RXN: a tRNATrp + L-tryptophan + ATP => AMP + diphosphate + an L-tryptophanyl-[tRNATrp]
- ModelSEED rxn27394 (TrpRS; L-tryptophan-tRNATrp ligase (AMP-forming); L-tryptophan:tRNATrp ligase (AMP-forming); TRYPTOPHAN--TRNA-LIGASE-RXN.c; Tryptophan translase; Tryptophan--tRNA ligase; Tryptophanyl-tRNA synthetase; tryptophan translase; tryptophan-tRNA ligase; tryptophanyl ribonucleic synthetase; tryptophanyl-tRNA synthase; tryptophanyl-tRNA synthetase; tryptophanyl-transfer RNA synthetase; tryptophanyl-transfer ribonucleate synthetase; tryptophanyl-transfer ribonucleic acid synthetase; tryptophanyl-transfer ribonucleic synthetase): ATP + L-Tryptophan + TRP-tRNAs = PPi + AMP + H+ + Charged-TRP-tRNAs
- ModelSEED rxn29937 (Tryptophan translase; L-tryptophan-tRNATrp ligase (AMP-forming); L-tryptophan:tRNATrp ligase (AMP-forming); TRYPTOPHAN--TRNA-LIGASE-RXN.m; TrpRS; Tryptophan--tRNA ligase; Tryptophanyl-tRNA synthetase; tryptophan translase; tryptophan-tRNA ligase; tryptophanyl ribonucleic synthetase; tryptophanyl-tRNA synthase; tryptophanyl-tRNA synthetase; tryptophanyl-transfer RNA synthetase; tryptophanyl-transfer ribonucleate synthetase; tryptophanyl-transfer ribonucleic acid synthetase; tryptophanyl-transfer ribonucleic synthetase): ATP + L-Tryptophan + TRP-tRNAs = PPi + AMP + H+ + Charged-TRP-tRNAs
- ModelSEED rxn38817 (TRYPTOPHAN--TRNA-LIGASE-RXN.d; L-tryptophan-tRNATrp ligase (AMP-forming); L-tryptophan:tRNATrp ligase (AMP-forming); TrpRS; Tryptophan translase; Tryptophan--tRNA ligase; Tryptophanyl-tRNA synthetase; tryptophan translase; tryptophan-tRNA ligase; tryptophanyl ribonucleic synthetase; tryptophanyl-tRNA synthase; tryptophanyl-tRNA synthetase; tryptophanyl-transfer RNA synthetase; tryptophanyl-transfer ribonucleate synthetase; tryptophanyl-transfer ribonucleic acid synthetase; tryptophanyl-transfer ribonucleic synthetase): ATP + L-Tryptophan + TRP-tRNAs = PPi + AMP + H+ + Charged-TRP-tRNAs
